Reaction: NH4(+) (MNXM729302) + O2 (MNXM735438) + Ubiquinol (MNXM90307) = hydroxylamine (MNXM730229) + a ubiquinone (MNXM731777) + H2O (WATER)
Not balanced or not checked.
Compounds:
- NH4(+) (MNXM729302; chebi:28938), H4N, charge 1, SMILES [H][N+]([H])([H])[H]
- O2 (MNXM735438; chebi:15379), O2, charge 0, SMILES O=O
- Ubiquinol (MNXM90307; keggC:C00390), C19H28O4, charge 0, SMILES COC1=C(OC)C(O)=C(C/C=C(\C)CCC=C(C)C)C(C)=C1O
- hydroxylamine (MNXM730229; chebi:15429), H3NO, charge 0, SMILES [H]ON([H])[H]
- a ubiquinone (MNXM731777; chebi:16389), C14H18O4, charge 0, SMILES COC1=C(OC)C(=O)C(CC=C(C)C)=C(C)C1=O
- H2O (WATER; mnx:WATER), H2O, charge 0, SMILES [H]O[H]

The same reaction in each source database:
- KEGG: Ammonia + Oxygen + Ubiquinol <=> Hydroxylamine + H2O + Ubiquinone

Names: ammonia,ubiquinol:oxygen oxidoreductase; ammonia monooxygenase
EC numbers: 1.14.99.39 (ammonia monooxygenase)
Source identifiers: KEGG R00148
MetaNetX MNXR143456
